Organism: Homo sapiens

Components:
1. SAP30 (Histone deacetylase complex subunit SAP30, UniProt O75446)
2. ARID4A (AT-rich interactive domain-containing protein 4A, UniProt P29374)
3. RBBP4 (Histone-binding protein RBBP4, UniProt Q09028)
4. HDAC1 (Histone deacetylase 1, UniProt Q13547)
5. RBBP7 (Histone-binding protein RBBP7, UniProt Q16576)
6. ARID4B (AT-rich interactive domain-containing protein 4B, UniProt Q4LE39)
7. BRMS1L (Breast cancer metastasis-suppressor 1-like protein, UniProt Q5PSV4)
8. HDAC2 (Histone deacetylase 2, UniProt Q92769)
9. SIN3A (Paired amphipathic helix protein Sin3a, UniProt Q96ST3)
10. SAP130 (Histone deacetylase complex subunit SAP130, UniProt Q9H0E3)
11. ING2 (Inhibitor of growth protein 2, UniProt Q9H160)
12. SUDS3 (Sin3 histone deacetylase corepressor complex component SDS3, UniProt Q9H7L9)
13. SAP30L (Histone deacetylase complex subunit SAP30L, UniProt Q9HAJ7)
14. BRMS1 (Breast cancer metastasis-suppressor 1, UniProt Q9HCU9)
15. ING1 (Inhibitor of growth protein 1, UniProt Q9UK53)

EC: 3.5.1.98
Rhea reactions: RHEA:58196
Evidence: biological system reconstruction evidence based on inference from background scientific knowledge used in manual assertion (ECO:0005547)
References: PMID 11238380, PMID 14559996, PMID 24189169, PMID 20142042, PMID 33800128

Complex: SIN3A histone deacetylase complex
Complex Portal accession: CPX-3321
Also called: Sin3/HDAC corepressor complex; mSIN3A complex; Sin3/HDAC co-repressor complex

A histone deacetylation complex (HDAC) that promotes viability in normal and neoplastic cells by negatively regulating gene expression especially of genes regulating G1/S and G2/M cell cycle transitions as well as cell differentiation. Probably does not directly bind to DNA but is recruited to gene promoters by specific transcription factor such as REST (Q13127), RB (P06400), HBP1 (O60381), the Myc-inhibitors MXI1 (P50539) and MAD1 (Q9Y6D9), Klf13 (Q9Y2Y9), FOXK1 (P85037) and FOXK2 (Q01167) as well as with the nuclear hormone repressors, N-CoR (O75376) and SMRT (Q9Y618) and/or SWI/SNF chromatin remodelling complexes. Binds H3K4me2 and H3K4me3 histones via subunits ING1 and ING2 and hypoacetylated histones via subunits RBBP4 and RBBP7. Unlike the SIN3B complex (CPX-3322) it is found in differentiated cells as well as in embryonic stem cells. May include several accessory proteins such as BAHCC1 (Q9P281), BBX (Q8WY36), IRS4 (O14654), PHF23 (Q9BUL5), SAP18 (O00422) and TNRC18 (O15417).

Properties: MW: approx 1.2 MDa

Gene Ontology: histone binding (GO:0042393); Sin3-type complex (GO:0070822); nucleus (GO:0005634); negative regulation of stem cell population maintenance (GO:1902455); negative regulation of cell migration (GO:0030336); negative regulation of transcription by RNA polymerase II (GO:0000122); histone deacetylase activity (GO:0004407)